vanillin
Homo sapiens, Comparative Toxicogenomics Database, MeSH C100058

Vanillin results in increased expression of mRNA:
- CLK2, DDIT4, GCLC, GCLM, HMOX1, HSPA1B, SLC7A11, TRIM16, UGP2 (PMID 17178418)
- AKR1C2, CXCL8, CYP1A1, MT2A (PMID 20491607)

Vanillin results in decreased expression of mRNA:
- CCN2, DNMT3B, DUSP6, FGFR2, FZD2, INSIG1, JUND, MAP2K2, MARK4, PPP1R10, SLC35D2, TGFB1I1, TP53 (PMID 17178418)

Vanillin results in decreased activity of protein:
- CA1, CA2 (PMID 19231207)
- CYP2A6 (PMID 32496054)

Vanillin binds to protein:
- FBP1, G6PC1, PYGL (PMID 33823243)

Vanillin results in decreased mutagenesis of gene:
- HPRT1 (PMID 17178418)

Vanillin affects the lipidation of protein:
- MAP1LC3B (PMID 38608998)

Vanillin affects the expression of protein:
- PRKN (PMID 38608998)

Interactions in context:
- vanillin inhibits the reaction [Cadmium Chloride results in decreased activity of CAT protein] (PMID 37336463)
- vanillin inhibits the reaction [lipopolysaccharide, E coli O55-B5 results in increased secretion of CCL2 protein] (PMID 36416909)
- vanillin inhibits the reaction [lipopolysaccharide, E coli O55-B5 results in increased secretion of CXCL8 protein] (PMID 36416909)
- [vanillin results in decreased activity of CYP2A6 protein] which results in decreased hydroxylation of 3-cyanocoumarin (PMID 32496054)
- [[vanillin results in decreased activity of CYP2A6 protein] which results in decreased hydroxylation of 3-cyanocoumarin] which results in decreased chemical synthesis of 3-cyano-7-hydroxycoumarin (PMID 32496054)
- vanillin inhibits the reaction [Cadmium Chloride results in decreased activity of G6PD protein] (PMID 37336463)
- vanillin inhibits the reaction [Cadmium Chloride results in decreased activity of GAPDH protein] (PMID 37336463)
- vanillin inhibits the reaction [Cadmium Chloride results in decreased activity of GLO1 protein] (PMID 37336463)
- vanillin inhibits the reaction [Cadmium Chloride results in decreased activity of GSR protein] (PMID 37336463)
- vanillin promotes the reaction [lipopolysaccharide, E coli O55-B5 results in increased secretion of IL12B protein] (PMID 36416909)
- vanillin inhibits the reaction [lipopolysaccharide, E coli O55-B5 results in increased secretion of TNF protein] (PMID 36416909)
- UGT1A10 protein results in increased glucuronidation of vanillin (PMID 15117964)
- UGT1A3 protein results in increased glucuronidation of vanillin (PMID 15117964)
- UGT1A7 protein results in increased glucuronidation of vanillin (PMID 15117964)
- UGT1A8 protein results in increased glucuronidation of vanillin (PMID 15117964)

Effects on cell and tissue processes:
- vanillin inhibits the reaction [Cadmium Chloride results in decreased 5'-nucleotidase activity], in Erythrocytes (PMID 37336463)
- vanillin inhibits the reaction [Cadmium Chloride results in decreased acid phosphatase activity], in Erythrocytes (PMID 37336463)
- [Cadmium Chloride co-treated with vanillin] results in increased AMP deaminase activity, in Erythrocytes (PMID 37336463)
- vanillin affects ATP metabolic process, in Kidney Tubules, Proximal, Cell Line (PMID 38608998)
- [vanillin affects ATP metabolic process] which results in increased abundance of Adenosine Triphosphate, in Kidney Tubules, Proximal, Cell Line (PMID 38608998)
- vanillin inhibits the reaction [[Cadmium Chloride affects cellular iron ion homeostasis] which results in increased abundance of Iron], in Erythrocytes (PMID 37336463)
- vanillin results in decreased cellular metabolic process, in Lung, Epithelial Cells, Cell Line (PMID 30808901)
- vanillin results in decreased cellular metabolic process, in Kidney Tubules, Proximal, Cell Line, Mitochondria (PMID 38608998)
- vanillin results in increased cellular respiration, in Kidney Tubules, Proximal, Cell Line, Mitochondria (PMID 38608998)
- vanillin results in increased cellular respiration, in Kidney Tubules, Proximal, Cell Line (PMID 38608998)
- vanillin inhibits the reaction [Cadmium Chloride results in increased cytochrome-b5 reductase activity, acting on NADPH], in Erythrocytes (PMID 37336463)
- vanillin inhibits the reaction [Cadmium Chloride results in increased cytolysis], in Erythrocytes (PMID 37336463)
- vanillin affects detection of oxidative stress, in Kidney Tubules, Proximal, Cell Line (PMID 38608998)
- [vanillin affects detection of oxidative stress] which affects the abundance of 4-hydroxy-2-nonenal, in Kidney Tubules, Proximal, Cell Line (PMID 38608998)
- vanillin inhibits the reaction [[Cadmium Chloride results in increased detection of oxidative stress] which results in decreased abundance of Glutathione], in Erythrocytes (PMID 37336463)
- vanillin inhibits the reaction [[Cadmium Chloride results in increased detection of oxidative stress] which results in increased abundance of Malondialdehyde], in Erythrocytes (PMID 37336463)
- vanillin inhibits the reaction [[Cadmium Chloride results in increased detection of oxidative stress] which results in increased protein oxidation], in Erythrocytes (PMID 37336463)
- vanillin inhibits the reaction [Cadmium Chloride results in decreased glutathione peroxidase activity], in Erythrocytes (PMID 37336463)
- vanillin inhibits the reaction [Cadmium Chloride results in decreased glutathione transferase activity], in Erythrocytes (PMID 37336463)
- vanillin results in decreased glycolytic process, in Kidney Tubules, Proximal, Cell Line (PMID 38608998)
- vanillin inhibits the reaction [Cadmium Chloride results in increased heme catabolic process], in Erythrocytes (PMID 37336463)
- vanillin inhibits the reaction [[Cadmium Chloride affects hydrogen peroxide metabolic process] which results in increased abundance of Hydrogen Peroxide], in Erythrocytes (PMID 37336463)
- vanillin inhibits the reaction [Cadmium Chloride results in increased lactate dehydrogenase activity], in Erythrocytes (PMID 37336463)
- vanillin inhibits the reaction [Cadmium Chloride results in decreased monodehydroascorbate reductase (NADH) activity], in Erythrocytes (PMID 37336463)
- vanillin inhibits the reaction [[Cadmium Chloride affects nitric oxide metabolic process] which results in increased abundance of Nitric Oxide], in Erythrocytes (PMID 37336463)
- vanillin inhibits the reaction [Cadmium Chloride results in decreased P-type sodium:potassium-exchanging transporter activity], in Erythrocytes (PMID 37336463)
- vanillin inhibits the reaction [Cadmium Chloride results in decreased pyruvate kinase activity], in Erythrocytes (PMID 37336463)
- vanillin inhibits the reaction [[Cadmium Chloride affects reactive nitrogen species metabolic process] which results in increased abundance of Peroxynitrous Acid], in Erythrocytes (PMID 37336463)
- vanillin inhibits the reaction [Tetradecanoylphorbol Acetate results in increased reactive oxygen species biosynthetic process], in Endothelial Cells (PMID 10865939)
- vanillin inhibits the reaction [[Cadmium Chloride affects reactive oxygen species metabolic process] which results in increased abundance of Reactive Oxygen Species], in Erythrocytes (PMID 37336463)
- vanillin inhibits the reaction [Cadmium Chloride results in decreased superoxide dismutase activity], in Erythrocytes (PMID 37336463)
